A KEGG ortholog group

Pathways
- Systemic lupus erythematosus (map05322)

The ortholog described above: 60 kDa SS-A/Ro ribonucleoprotein
KEGG ortholog K11089
Symbol: TROVE2, SSA2

Genes in model organisms
- Homo sapiens (human): RO60
- Mus musculus (house mouse): Ro60
- Caenorhabditis elegans (nematode): rop-1
- Rattus norvegicus (rat): Ro60
- Danio rerio (zebrafish): ro60

References
- Deutscher SL et al. Molecular analysis of the 60-kDa human Ro ribonucleoprotein. Proc Natl Acad Sci U S A 85:9479-83 (1988) PMID:3200833
